Pathway figure: Fas apoptotic signaling pathway and the hypothetic steps inhibited by LFG
Paper: Lifeguard Inhibits Fas Ligand-mediated Endoplasmic Reticulum-Calcium Release Mandatory for Apoptosis in Type II Apoptotic Cells. Jorge Urresti, et al. J Biol Chem. 2016 Jan 15;291(3):1221-1234. PMC4714210, FIGURE 8
Automatic matches of the figure's words to Homo sapiens gene names (unchecked): CASP9, CASP4, BCAP31, CASP3, CASP14, CASP10, CASP8, CASP7, BID, CASP1, CASP6, CASP12, FASLG, FAIM2, BCL2L1, CASP5, CASP2

Caption: Schematic representation of Fas apoptotic signaling pathway and the hypothetic steps inhibited by LFG. After Fas stimulation, caspase-8 cleaves Bap31 and tBid. p20 fragment induces Ca2+ efflux from the ER to the mitochondria, which in conjunction with tBid induces mitochondrial permeabilization and cytochrome c release. Although Bcl-XL is able to inhibit ER calcium release and mitochondria permeabilization directly, LFG is only able to block the ER step.
